a (10S)-10-methyldodecanoyl-[acp] (cpd48405) in ModelSEED biochemistry

formula C27H50N3O9PR2S, charge 0; SMILES *[NH2+][C@@H](COP(=O)([O-])OCC(C)(C)[C@@H](O)C(=O)NCCC(=O)NCCSC(=O)CCCCCCCC[C@@H](C)CC)C(*)=O

Synonyms: a (10S)-10-methyldodecanoyl-[acyl-carrier protein]

MetaCyc 10-Methyldodecanoyl-ACPs

Consumed in:
- NAD + a (10S)-10-methyldodecanoyl-[acp] <=> NADH + H+ + a (2E,10S)-10-methyldodec-2-enoyl-[acp] (rxn57571)
- NADP + a (10S)-10-methyldodecanoyl-[acp] <=> NADPH + H+ + a (2E,10S)-10-methyldodec-2-enoyl-[acp] (rxn57629)
- Malonyl-acyl-carrierprotein- + a (10S)-10-methyldodecanoyl-[acp] <=> CO2 + ACP + a (12S)-12-methyl-3-oxotetradecanoyl-[acp] (rxn57851)